conserved hypothetical protein (PA1644)

Organism: Pseudomonas aeruginosa PAO1
Location: Unknown
General function: oxidation-reduction process
Specific function: FMN binding, oxidoreductase activity, riboflavin reductase (NADPH) activity